Text mining of the figure suggests these Homo sapiens genes: CASP9, BAD, RHEB, TSC2, TSC1, MDM2, PTEN, GSK3B, PDK2, ATR, ATM, PDK1
Text mining of the figure suggests these Mus musculus genes: Casp9, Bad, Rheb, Tsc2, Tsc1, Mdm2, Pten, Gsk3b, Pdk2, Atr, Atm, Pdk1

Caption: Overview of PI3K/AKT/mTOR signaling pathway. Activation (blue arrows) of growth factor (GF) receptor tyrosine kinase (RTK), resulting in autophosphorylation on tyrosine residues, recruits Phosphatidyl-inositol-3-kinase (PI3K) to the cell membrane. Direct binding of PI3K to the tyrosine residues causes activation via the PI3K catalytic subunit[]. Activated PI3K in turn phosphorylates secondary messenger phosphatidylinositol-3,4,5-bisphospate (PIP2) which converts to phosphatidylinositol-3,4,5-triphosphate (PIP3). PIP3 is responsible for the recruitment of the protein kinase AKT to the cell surface where its subsequent activation/inhibition by multiple molecules leads to involvement in numerous downstream signaling pathways[,]. AKT is activated via phosphorylation at two key residues: S473 and T308[]. Protein serine/threonine kinase-3’-PDK1 and PDK2, recruited to and activated at the cell surface are responsible for activating AKT, along with protein kinases ATM and ATR, and HSP90. DNA-PK, a nuclear serine/threonine kinase essential for non-homologous end-joining (NHEJ) repair, activates AKT via phosphorylation at S473 in response to cisplatin-induced DNA damage in platinum resistant EOC cells[]. PTEN, tuberous sclerosis protein 1 (TSC1) and TSC2 are the main negative regulators (yellow arrows) of the pathway, with phosphorylation of TSC2 by AKT releasing the inhibitory effect on mTORC1 via the GTP-binding protein Rheb[]. mTORC1 activates p70S6K and inhibits 4E-BP1, resulting in protein synthesis and cell growth, and mTORC2 activates AKT itself; overall mTOR activation leads to cell growth and survival. Inactivation of pro-apoptotic molecules YAP, Procaspase 9 (Casp9) and BAD, as well as inhibiting Forkhead transcription factors [e.g., Forkhead box protein O1 (FoxO1)] result in increased cell survival[,]. AKT is an essential part of the insulin signaling pathway. Activated in response to insulin stimulation, AKT causes Glucose Transporter 4 (GLUT4) to translocate to the cell surface, facilitating glucose uptake. Additionally, the inhibition of glycogen synthase kinase 3 beta (GSK-3β) by AKT increases glycogen production[]. The role of AKT in glucose metabolism is again apparent through its inhibition of FoxO1, which suppresses hepatic glucose production[]. The PI3K/AKT/mTOR signaling pathway includes points of cross-regulation and communication with other common signaling pathways, e.g., JNK and RAS-ERK. The AKT substrate c-RAF is activated by RAS and initiates a kinase cascade leading to ERK activation[]. The phosphorylation of c-RAF by AKT inhibits its activity and subsequent downstream activity in the RAS/RAF/MEK/ERK signaling cascade known for its role in apoptosis and cell differentiation[]. AKT involvement with the JNK pathway, a stress- and nutrient-response pathway, directly modifies activation of target genes, many of which are involved in adaptations to extra-cellular stresses[].
Paper: Targeting the PI3K/AKT/mTOR pathway in epithelial ovarian cancer, therapeutic treatment options for platinum-resistant ovarian cancer. Natasha Rinne, et al. Cancer Drug Resist. 2021;4(3):573-595. PMC9019160, F1
Pathway figure: Targeting the PI3K/AKT/mTOR pathway in epithelial ovarian cancer, therapeutic treatment options for platinum-resistant ovarian cancer
